Deoxycholic Acid
Danio rerio, Comparative Toxicogenomics Database, MeSH D003840

Effects on cell and tissue processes:
- [[Cadmium co-treated with [Polypropylenes results in increased abundance of Microplastics]] affects metabolic process] which results in decreased abundance of Deoxycholic Acid, in Intestines (PMID 39288879)
- [[Cadmium co-treated with [Polyvinyl Chloride results in increased abundance of Microplastics]] affects metabolic process] which results in decreased abundance of Deoxycholic Acid, in Intestines (PMID 39288879)
- [[Polyvinyl Chloride results in increased abundance of Microplastics] which affects metabolic process] which results in decreased abundance of Deoxycholic Acid, in Intestines (PMID 39288879)
